Malonyl-CoA biosynthesis in Prochlorococcus marinus (strain MIT 9215)

Class: Lipid metabolism

Sub-pathway: malonyl-CoA from acetyl-CoA
Step 1 of 1: Acetyl-coenzyme A carboxylase carboxyl transferase subunit alpha, gene accA (P9215_06151), UniProt A8G3P9, EC 2.1.3.15
  N(6)-carboxybiotinyl-L-lysyl-[protein] + acetyl-CoA = N(6)-biotinyl-L-lysyl-[protein] + malonyl-CoA [RHEA:54728]
  Location: Cytoplasm
  Function: Component of the acetyl coenzyme A carboxylase (ACC) complex. First, biotin carboxylase catalyzes the carboxylation of biotin on its carrier protein (BCCP) and then the CO(2) group is transferred by the carboxyltransferase to acetyl-CoA to form malonyl-CoA.
  Evidence for the pathway: by sequence model
Step 1 of 1: Acetyl-coenzyme A carboxylase carboxyl transferase subunit beta, gene accD (P9215_08791), UniProt A8G4G3, EC 2.1.3.15
  N(6)-carboxybiotinyl-L-lysyl-[protein] + acetyl-CoA = N(6)-biotinyl-L-lysyl-[protein] + malonyl-CoA [RHEA:54728]
  Cofactors: Zn(2+)
  Location: Cytoplasm
  Function: Component of the acetyl coenzyme A carboxylase (ACC) complex. Biotin carboxylase (BC) catalyzes the carboxylation of biotin on its carrier protein (BCCP) and then the CO(2) group is transferred by the transcarboxylase to acetyl-CoA to form malonyl-CoA.
  Evidence for the pathway: by sequence model
